Flupenthixol
Oryctolagus cuniculus, Comparative Toxicogenomics Database, MeSH D005475

Effects on cell and tissue processes:
- Flupenthixol inhibits the reaction [Dopamine results in increased vasodilation], in Cardiovascular System (PMID 2429081)
